Category: Respiratory epithelial cells
Organism: Homo sapiens
Source: UniProt tissue, tissue

Members (4):
- BRWD1, GAS8, HVCN1, ODAD2